EPHB6 (EPH receptor B6)
Signalling relations curated in SPIKE. Organism: Homo sapiens.

- Interacts with: AFDN (Y2H) [PMID 9707552]; SAT1 (IP) [PMID 16169070]; BCL6 (Y2H) [PMID 17145710]